Operon: glnK to glnL operon
Species: Bacillus subtilis 168
Database: SubtiWiki

Genes in order:
1. glnK (BSU_02440): two-component sensor kinase
2. glnL (BSU_02450): two-component response regulator
